PAK1 (Homo sapiens): relations recorded in HumanCyc
Pathway Commons derived these pairs by rule from the database's reactions. Any PMIDs belong to those reactions, and may not test the pair.

PAK1 catalyses a step that follows the step catalysed by OGA [PMID 11788610].